MNXR170882: reaction in the MetaNetX namespace

Reaction: GTP + glyoxal = N(2)-(1-hydroxy-2-oxoethyl)-GTP
Mass and charge balanced.
Compounds:
- GTP (MNXM1103553; chebi:37565), C10H12N5O14P3, charge -4, SMILES NC1=NC2=C(N=CN2[C@@H]2O[C@H](COP(=O)([O-])OP(=O)([O-])OP(=O)([O-])[O-])[C@@H](O)[C@H]2O)C(=O)N1
- glyoxal (MNXM11726; chebi:34779), C2H2O2, charge 0, SMILES O=CC=O
- N(2)-(1-hydroxy-2-oxoethyl)-GTP (MNXM746497; chebi:141571), C12H14N5O16P3, charge -4, SMILES O=CC(O)NC1=NC2=C(N=CN2[C@@H]2O[C@H](COP(=O)([O-])OP(=O)([O-])OP(=O)([O-])[O-])[C@@H](O)[C@H]2O)C(=O)N1

The same reaction in each source database:
- Rhea 57224: glyoxal + GTP = N(2)-(1-hydroxy-2-oxoethyl)-GTP
